Protoporphyrin-IX biosynthesis in Prochlorococcus marinus (strain MIT 9303)

Class: Porphyrin-containing compound metabolism

Sub-pathway: 5-aminolevulinate from L-glutamyl-tRNA(Glu)
Step 1 of 2: Glutamyl-tRNA reductase, gene hemA (P9303_16841), UniProt A2CAB8, EC 1.2.1.70
  (S)-4-amino-5-oxopentanoate + tRNA(Glu) + NADP(+) = L-glutamyl-tRNA(Glu) + NADPH + H(+) [RHEA:12344]
  Function: Catalyzes the NADPH-dependent reduction of glutamyl-tRNA(Glu) to glutamate 1-semialdehyde (GSA).
  Evidence for the pathway: by sequence model
Step 2 of 2: Glutamate-1-semialdehyde 2,1-aminomutase, gene hemL (P9303_06961), UniProt A2C7I7, EC 5.4.3.8
  (S)-4-amino-5-oxopentanoate = 5-aminolevulinate [RHEA:14265]
  Cofactors: pyridoxal 5'-phosphate
  Location: Cytoplasm
  Evidence for the pathway: by sequence model

Sub-pathway: coproporphyrinogen-III from 5-aminolevulinate
Step 2 of 4: Porphobilinogen deaminase, gene hemC (P9303_07271), UniProt A2C7L8, EC 2.5.1.61
  4 porphobilinogen + H2O = hydroxymethylbilane + 4 NH4(+) [RHEA:13185]
  Cofactors: dipyrromethane
  Function: Tetrapolymerization of the monopyrrole PBG into the hydroxymethylbilane pre-uroporphyrinogen in several discrete steps.
  Evidence for the pathway: by sequence model
Step 4 of 4: Uroporphyrinogen decarboxylase, gene hemE (P9303_18361), UniProt A2CAR8, EC 4.1.1.37
  uroporphyrinogen III + 4 H(+) = coproporphyrinogen III + 4 CO2 [RHEA:19865]
  Location: Cytoplasm
  Evidence for the pathway: by sequence model
